Taste 2 receptors
Organism: Homo sapiens
Source: HGNC, mainclass

Members (27):
TAS2R1, TAS2R10, TAS2R13, TAS2R14, TAS2R16, TAS2R19, TAS2R20, TAS2R3, TAS2R30, TAS2R31, TAS2R33, TAS2R36, TAS2R38, TAS2R39, TAS2R4, TAS2R40, TAS2R41, TAS2R42, TAS2R43, TAS2R45, TAS2R46, TAS2R5, TAS2R50, TAS2R60, TAS2R7, TAS2R8, TAS2R9